Category: 1F. Retinoic acid-related orphans
Organism: Homo sapiens
Source: scConnect, family

Members (3):
- RORA, RORB, RORC